Automatic matches of the figure's words to Homo sapiens gene names (unchecked): CREB5, MAPK14, CREB3L1, MAPK13, BDNF, CREB3L3, MAPK12, PRKAR2B, CREB3, CREB1, ATF2, TNF, PRKAR2A, CREB3L2, PRKAR1A, MAPK1, MAPK3, MAPK8, PRKAR1B, CREM, CREB3L4, ATF1, MAPK11, PRKACG, MAPK9, PRKACB, PRKACA, MAPK10

Caption: TNFα, released from macrophages or microglial cells, stimulates the p38 mitogen-activated protein kinase (p38 MAPK) pathway to increase phosphorylation (P) of cAMP response element (CRE)-binding (CREB), a transcription factor known to regulate the BDNF gene. In turn, CREB phosphorylation leads to activation of exon IV of the BDNF gene, and subsequent BDNF mRNA and protein synthesis. Neuronal depolarization, dependent on tetrodotoxin-sensitive (TTX-S) sodium channels, increases intracellular cAMP, which acts through several putative mechanisms to potentiate the TNFα regulation of BDNF transcription. For example, cAMP activates protein kinase A (PKA), a well-established mechanism of CREB phosphorylation. In addition, cAMP is a likely mediator of depolarization-induced upregulation of p38 MAPK activity.
Paper: TUMOR NECROSIS FACTOR-α INCREASES BDNF EXPRESSION IN TRIGEMINAL GANGLION NEURONS IN AN ACTIVITY-DEPENDENT MANNER. Ewa Bałkowiec-Iskra, et al. Neuroscience. ;180:322-333. PMC3070813, F8
Pathway figure: TUMOR NECROSIS FACTORA INCREASES BDNF EXPRESSION IN TRIGEMINAL GANGLION NEURONS IN AN ACTIVITY-DEPENDENT MANNER
